Type: protein
Organism: Homo sapiens

Targets:
- [this protein] up-regulates the activity of HNRNPH1 by binding. PMID 11003644
- [this protein] up-regulates the activity of KHSRP by binding. PMID 11003644
- [this protein] represses the expression of SRC by post transcriptional regulation. PMID 11003644

Regulator: PTBP2
Identifier: Q9UKA9
Protein name: Polypyrimidine tract-binding protein 2